# Amfr-Vcp-Ubxn1 complex

Organism: Mus musculus
Source: CORUM
Cell line: COS1 cells
Purification: pull down
Reference: PMID 16709668

Subunits (3):
- Amfr (autocrine motility factor receptor): E3 ubiquitin-protein ligase AMFR
- Ubxn1 (UBX domain protein 1): UBX domain-containing protein 1
- Vcp (valosin containing protein): Transitional endoplasmic reticulum ATPase

Synonyms: Amfr\u2013p97\u2013Y33K complex
Functions: ERAD pathway
